1-(9Z,12Z-octadecadienoyl)-2-(7Z-hexadecenoyl)-sn-glycero-3-phosphate (cpd25206) in ModelSEED biochemistry

formula C37H65O8P, charge -2, mass 670.0; SMILES CCCCC/C=C\C/C=C\CCCCCCCC(=O)OC[C@H](COP(=O)([O-])[O-])OC(=O)CC/C=C/CCCCCCCCCCC; InChIKey NYYJTTZVJDTSGJ-SWDXCJQGSA-L

Synonyms: 1-18:2-2-16:1-phosphatidate; 1-linoleoyl-2-palmitoleoyl-sn-glycerol 3-phosphate; 18:2-16:1-PA

MetaCyc CPD-8369

Formed in:
- H2O [inside] + ATP [inside] + 1-(9Z,12Z-octadecadienoyl)-2-(7Z-hexadecenoyl)-sn-glycero-3-phosphate [inside] => ADP [inside] + Phosphate [inside] + H+ [inside] + 1-(9Z,12Z-octadecadienoyl)-2-(7Z-hexadecenoyl)-sn-glycero-3-phosphate [outside] (rxn18297, EC 3.6.3.1)